Organism: Symbiobacterium thermophilum (strain DSM 24528 / JCM 14929 / IAM 14863 / T)

Member: Phosphate acyltransferase, gene plsX (STH1447), UniProt Q67PG1, EC 2.3.1.274
  a fatty acyl-[ACP] + phosphate = an acyl phosphate + holo-[ACP] [RHEA:42292]
  Location: Cytoplasm
  Evidence for the pathway: by sequence model
Member: Glycerol-3-phosphate acyltransferase, gene plsY (STH1680), UniProt Q67NS8, EC 2.3.1.275
  an acyl phosphate + sn-glycerol 3-phosphate = a 1-acyl-sn-glycero-3-phosphate + phosphate [RHEA:34075]
  Location: Cell membrane; Multi-pass membrane protein
  Function: Catalyzes the transfer of an acyl group from acyl-phosphate (acyl-PO(4)) to glycerol-3-phosphate (G3P) to form lysophosphatidic acid (LPA). This enzyme utilizes acyl-phosphate as fatty acyl donor, but not acyl-CoA or acyl-ACP.
  Evidence for the pathway: by sequence model

Pathway: phospholipid metabolism (lipid metabolism) in Symbiobacterium thermophilum (strain DSM 24528 / JCM 14929 / IAM 14863 / T).
